Biosynthesis of epidermin in Staphylococcus epidermidis

Organism: Staphylococcus epidermidis (NCBI taxon 1282)
Biosynthetic class: ribosomal, RiPP (RiPP type Lanthipeptide)
Locus: X62386.1
Annotation: completeness unknown, quality questionable.

Compounds
epidermin: C98H141N25O23S4, 2163.9515 Da; SMILES CCC(C)C1C(=O)NC(CSCC(C(=O)NC(C(=O)NC(C(=O)N1)CC2=CC=CC=C2)CCCCN)NC(=O)C(C)NC(=O)C(C(C)CC)N)C(=O)NC3C(SCC(NC(=O)CNC(=O)C4CCCN4C3=O)C(=O)NC(C)C(=O)NC(CCCCN)C(=O)N/C(=C\C)/C(=O)NCC(=O)NC5CSCC6C(=O)N/C=C\SCC(C(=O)NC(C(=O)N6)CC7=CC=C(C=C7)O)NC(=O)C(NC(=O)C(NC5=O)CC8=CC=CC=C8)CC(=O)N)C; bioactivity: antibacterial at 0.002 micromolar; database ids pubchem:16132391

Genes, in cluster order
epiY_ (CAA44250.1; 276 aa, - strand). predicted role: transport
epiY (CAA44251.1; 148 aa, - strand)
epiA (CAA44252.1; 52 aa, + strand): Epidermin prepeptide. predicted role: biosynthetic, additional; domains Gallidermin, mature_b
epiB (CAA44253.1; 986 aa, + strand). predicted role: biosynthetic; domains Lant_dehydr_N, Lanthipeptide_LanB_RRE, Lant_dehydr_C
epiC (CAA44254.1; 455 aa, + strand). predicted role: biosynthetic; domains LANC_like
epiD (CAA44255.1; 181 aa, + strand). predicted role: biosynthetic, additional; domains Flavoprotein
epiQ (CAA44256.1; 205 aa, - strand)
epiP (CAA44257.1; 461 aa, - strand). predicted role: biosynthetic, additional; domains Peptidase_S8

References: PMID 1740156, PMID 841, doi:10.1128/aac.50.4.1449-1457.2006